Pathway figure: Proposed model of acyl sugar synthesis in S
Paper: Transcriptomic and Reverse Genetic Analysesof Branched-Chain Fatty Acid and Acyl Sugar Production in Solanum pennellii and Nicotiana benthamiana. Stephen P. Slocombe, et al. Plant Physiol. 2008 Dec;148(4):1830-1846. PMC2593661, F1

Caption: Proposed model of acyl sugar synthesis in S. pennellii (A) and N. benthamiana (B) assuming the same intracellular locations generally observed for primary metabolic pathways of BCAA synthesis and catabolism. Solid arrows and broken arrows depict major and minor metabolic routes, respectively, in acyl sugar formation deduced from chain composition. Proposed two-carbon elongation by plastidial FAS of BCFAs from a 2MeC3:0 precursor is shown for S. pennellii (A). Plausible operation of the iso and anteiso branches of the α-keto acid elongation pathway is shown for branched-chain elongation in N. benthamiana (B). EC numbers are as follows: TD (EC 4.2.1.16), ALS (EC 2.2.1.6), IPMS (EC 2.3.3.13), IPMD (EC 1.1.1.85), IPDS (EC 4.2.1.33), BCKD (EC 2.7.11.4), and KAS (EC 2.3.1.41). ER, Endoplasmic reticulum.
